Digitalis Glycosides
Homo sapiens, Comparative Toxicogenomics Database, MeSH D004071

Effects on cell and tissue processes:
- Digitalis Glycosides affects regulation of blood pressure, in Blood Vessels (PMID 6778626)
- Digitalis Glycosides results in decreased regulation of heart rate, in Heart (PMID 6778626)
